Ubiquitination-mediated regulation of interferon responses
Ubiquitination-mediated regulation of interferon responses. Serge Y. Fuchs. Growth Factors. ;30(3):141-148. PMC3703147, Figure 1

Upon engaging a cognate receptor complex (IFNAR1-IFNAR2 for Type 1 IFN, IFNGR1-IFNGR2 for Type 2 IFN or IL28RA-IL10R2 for Type 3 IFN) IFN activate receptor-associated JAKs. A resulting tyrosine phosphorylation of STAT proteins leads to the formation of transcriptionally active complexes (STAT1 homodimers for all types and additional STAT1-STAT2-IRF9 complexes for Types 1/3 IFN) and ensuing induction of ISGs. Cellular (β-Trcp, SOCS, SLIM) and diverse viral E3 ubiquitin ligases facilitate the ubiquitination of various mediators of IFN signaling pathway to limit the extent and duration of this signaling.

Candidate Homo sapiens genes, from OCR of the figure and alias matching: IFNR, STAT1, STAT2
